A drug

[Properties]
* Formula: C7480H11381N1999O2177S62
* Exact mass: 166025.3992
* Mol weight: 166129.63
* Type: Peptide
* Sequence: (Heavy chain) ATRRYYLGAV ELSWDYMQSD LGELPVDARF PPRVPKSFPF NTSVVYKKTL FVEFTDHLFN IAKPRPPWMG LLGPTIQAEV YDTVVITLKN MASHPVSLHA VGVSYWKASE GAEYDDQTSQ REKEDDKVFP GGSHTYVWQV LKENGPMASD PLCLTYSYLS HVDLVKDLNS GLIGALLVCR EGSLAKEKTQ TLHKFILLFA VFDEGKSWHS ETKNSLMQDR DAASARAWPK MHTVNGYVNR SLPGLIGCHR KSVYWHVIGM GTTPEVHSIF LEGHTFLVRN HRQASLEISP ITFLTAQTLL MDLGQFLLFC HISSHQHDGM EAYVKVDSCP EEPQLRMKNN EEAEDYDDDL TDSEMDVVRF DDDNSPSFIQ IRSVAKKHPK TWVHYIAAEE EDWDYAPLVL APDDRSYKSQ YLNNGPQRIG RKYKKVRFMA YTDETFKTRE AIQHESGILG PLLYGEVGDT LLIIFKNQAS RPYNIYPHGI TDVRPLYSRR LPKGVKHLKD FPILPGEIFK YKWTVTVEDG PTKSDPRCLT RYYSSFVNME RDLASGLIGP LLICYKESVD QRGNQIMSDK RNVILFSVFD ENRSWYLTEN IQRFLPNPAG VQLEDPEFQA SNIMHSINGY VFDSLQLSVC LHEVAYWYIL SIGAQTDFLS VFFSGYTFKH KMVYEDTLTL FPFSGETVFM SMENPGLWIL GCHNSDFRNR GMTALLKVSS CDKNTGDYYE DSYEDISAYL LSKNNAIEPR SFSQNSRHPS QNPPVLKRHQ R (Light chain) EITRTTLQSD QEEIDYDDTI SVEMKKEDFD IYDEDENQSP RSFQKKTRHY FIAAVERLWD YGMSSSPHVL RNRAQSGSVP QFKKVVFQEF TDGSFTQPLY RGELNEHLGL LGPYIRAEVE DNIMVTFRNQ ASRPYSFYSS LISYEEDQRQ GAEPRKNFVK PNETKTYFWK VQHHMAPTKD EFDCKAWAYF SDVDLEKDVH SGLIGPLLVC HTNTLNPAHG RQVTVQEFAL FFTIFDETKS WYFTENMERN CRAPCNIQME DPTFKENYRF HAINGYIMDT LPGLVMAQDQ RIRWYLLSMG SNENIHSIHF SGHVFTVRKK EEYKMALYNL YPGVFETVEM LPSKAGIWRV ECLIGEHLHA GMSTLFLVYS NKCQTPLGMA SGHIRDFQIT ASGQYGQWAP KLARLHYSGS INAWSTKEPF SWIKVDLLAP MIIHGIKTQG ARQKFSSLYI SQFIIMYSLD GKKWQTYRGN STGTLMVFFG NVDSSGIKHN IFNPPIIARY IRLHPTHYSI RSTLRMELMG CDLNSCSMPL GMESKAISDA QITASSYFTN MFATWSPSKA RLHLQGRSNA WRPQVNNPKE WLQVDFQKTM KVTGVTTQGV KSLLTSMYVK EFLISSSQDG HQWTLFFQNG KVKVFQGNQD SFTPVVNSLD PPLLTRYLRI HPQSWVHQIA LRMEVLGCEA QDLY

[Efficacy]
* Bleeding suppressant, Replenisher (coagulation factor)

[Targets]
* F8* [HSA_VAR:2157v1]

[Pathways of the targets]
* Complement and coagulation cascades (hsa04610)

[Networks]
* Coagulation cascade (nt06514)

[Class]
* Blood modifier agent
* DG02016  Hemostatics
* DG02014  Blood coagulation accelerant
* DG02013  Blood coagulation factor

Name of this drug: Turoctocog alfa pegol (genetical recombination) (JAN)
KEGG drug D10758
Also called: Esperoct (TN)

[Classification]
* Anatomical Therapeutic Chemical (ATC) classification > B BLOOD AND BLOOD FORMING ORGANS > B02 ANTIHEMORRHAGICS > B02B VITAMIN K AND OTHER HEMOSTATICS > B02BD Blood coagulation factors > B02BD02 Coagulation factor VIII
* Therapeutic category of drugs in Japan > 6  Agents against pathologic organisms and parasites > 63  Biological preparations > 634  Human blood preparations > 6349  Others
* Drug groups > Blood modifier agent > DG02016  Hemostatics > DG02014  Blood coagulation accelerant > DG02013  Blood coagulation factor > DG00170  Blood coagulation factor VIII
* Target-based classification of drugs > Not elsewhere classified > Organismal systems > Complement and coagulation > F8* [HSA_VAR:2157v1]
* New drug approvals in Europe [br08329.html] > European public assessment reports (EPAR) authorised medicine
* New drug approvals in Japan [br08318.html] > Drugs with new active ingredients

[Comment]
* Therapeutic category: 6349
* ATC code: B02BD02
* Chemical structure group: DG00170
* Product (DG00170): D08798<JP> D05409<JP> D10227<JP> D10539<JP> D10758<JP> D10759<JP> D10760<JP> D10771<JP> D10818<JP> D10831<JP> D10842<JP> D12441<JP>

[Cross-references]
* CAS: 1309086-46-1
* PubChem: 295369348
